(9Z)-tetradecenoyl-CoA (cpd34204) in ModelSEED biochemistry

formula C35H56N7O17P3S, charge -4, mass 971.845; SMILES CCCC/C=C\CCCCCCCC(=O)SCCNC(=O)CCNC(=O)[C@H](O)C(C)(C)COP(=O)([O-])OP(=O)([O-])OC[C@H]1O[C@@H](n2cnc3c(N)ncnc32)[C@H](O)[C@@H]1OP(=O)([O-])[O-]; InChIKey GIIFECKTWKZXGU-FJXLYLFVSA-J

Synonyms: (9Z)-myristoleoyl-coenzyme A(4-); (Z)-tetradec-9-enoyl-CoA(4-); (Z)-tetradec-9-enoyl-coenzyme A(4-); cis-tetradec-9-enoyl-CoA(4-); cis-tetradec-9-enoyl-coenzyme A(4-); myristoleoyl-CoA(4-); myristoleoyl-coenzyme A(4-)

MetaCyc CPD-17464; ChEBI 65060

Formed in:
- ATP + CoA + Myristoleic acid <=> PPi + AMP + (9Z)-tetradecenoyl-CoA (rxn50216)
- O2 + 2 H+ + Myristoyl-CoA + 2 Fe(II)-[cytochrome b5] <=> 2 H2O + (9Z)-tetradecenoyl-CoA + 2 Fe(III)-[cytochrome b5] (rxn50576)
- ATP [inside] + CoA [inside] + H+ [outside] + Myristoleic acid [outside] <=> PPi [inside] + AMP [inside] + H+ [inside] + (9Z)-tetradecenoyl-CoA [inside] (rxn53212)
Consumed in:
- Acetyl-CoA + (9Z)-tetradecenoyl-CoA <=> CoA + (11Z)-3-oxo-hexadecenoyl-CoA (rxn47141)
- 2 NADPH + 2 H+ + (9Z)-tetradecenoyl-CoA <=> 2 NADP + CoA + (9Z)-tetradecenol (rxn47197)
- H2O + (9Z)-tetradecenoyl-CoA => CoA + H+ + Myristoleic acid (rxn51117)
- O2 + 2 H+ + (9Z)-tetradecenoyl-CoA + 2 Fe(II)-[cytochrome b5] <=> 2 H2O + (9Z,12Z)-tetradecadienoyl-CoA + 2 Fe(III)-[cytochrome b5] (rxn51497)
- H+ + Malonyl-CoA + (9Z)-tetradecenoyl-CoA <=> CoA + CO2 + (11Z)-3-oxo-hexadecenoyl-CoA (rxn51536)
- Carnitine + (9Z)-tetradecenoyl-CoA <=> CoA + O-(9Z)-tetradecenoyl-(R)-carnitine (rxn51977)
- H2O + (9Z)-tetradecenoyl-CoA => Adenosine 3-5-bisphosphate + 2 H+ + S-(9Z-tetradecenoyl)-4'-phosphopantetheine (rxn56341)